Poly-Gamma-D-Glutamate (cpd27891) in ModelSEED biochemistry

formula C20H23N3O12R2, charge -4; SMILES *C(=O)CC[C@@H](NC(=O)CC[C@@H](NC(=O)CC[C@@H](NC(=O)CC[C@@H](*)C(=O)[O-])C(=O)[O-])C(=O)[O-])C(=O)[O-]

Synonyms: PDGA

MetaCyc Poly-Gamma-D-Glutamate

Formed in:
- ATP + L-Glutamate + Poly-Gamma-D-Glutamate <=> ADP + Phosphate + Poly-Gamma-D-Glutamate (rxn60834)